MNXR156051: Enoyl-CoA hydratase (12:2(2E,5Z))

Reaction: 3-hydroxy-(5Z)-dodecenoyl-CoA = (2E,5Z)-dodecadienoyl-CoA + H2O
Not balanced or not checked.

The same reaction in each source database:
- BiGG ECH122_2E5Z_m (Enoyl-CoA hydratase (12:2(2E,5Z))): 3-hydroxy-(5Z)-dodecenoyl-CoA = H2O H2O + (2E,5Z)-dodecadienoyl-CoA
